# Alphapapillomavirus protein E6
KEGG ortholog K21807

Pathways
- Viral protein interaction with cytokine and cytokine receptor (map04061)
- Human papillomavirus infection (map05165)
- Viral carcinogenesis (map05203)

Networks
- Human papillomavirus (HPV) (nt06166)
- NOTCH signaling (nt06511)
- TLR signaling (nt06517)
- mTOR signaling (nt06522)
- Apoptosis (nt06524)
- HPV E6 to the Scribble/Dlg/Lgl polarity module (N00341)
- HPV E6 to MAGI-PTEN signaling pathway (N00343)
- HPV E6 to CRB3-Pals1-PATJ complex (N00345)
- HPV E6 to TLR-IRF3 signaling pathway (N00346)
- HPV E6 to p300-p21-Cell cycle G1/S (N00348)
- HPV E6 to p300-p21-Cell cycle G1/S (N00349)
- HPV E6 to extrinsic apoptotic pathway (N00350)
- HPV E6 to extrinsic apoptotic pathway (N00351)
- HPV E6 to extrinsic apoptotic pathway (N00352)
- HPV E6 to PTEN-PIP3-AKT signaling pathway (N00353)
- HPV E6 to PTEN-PIP3-AKT signaling pathway (N00354)
- HPV E6 to MTOR signaling pathway (N00357)
- HPV E6 to p21-cell cycle G1/S (N00358)
- HPV E6 to NFX1-mediated transcription (N00373)
- HPV E6 to IFN signaling pathway (N00377)
- HPV E6 to IFN signaling pathway (N00378)
- HPV E6 to Notch signaling pathway (N00380)
- HPV E6 to Notch signaling pathway (N00381)
- HPV E6 to Notch signaling pathway (N00382)
- HPV E6 to intrinsic apoptotic pathway (N00383)
- HPV E6 to intrinsic apoptotic pathway (N00384)

Functional classification
- KEGG Orthology (KO) > Brite Hierarchies > Viral protein families > Viral proteins
- Viral proteins > dsDNA viruses > Human papillomavirus
- Viral network perturbations [br03223.html] > Cytokine-cytokine receptor interaction

References
- Klingelhutz AJ et al. Telomerase activation by the E6 gene product of human papillomavirus type 16. Nature 380:79-82 (1996) PMID:8598912
